Reaction: Uroporphyrinogen III + Acceptor <=> Uroporphyrin III + 6 H+ + Reduced acceptor
KEGG reaction R03195

Equation
Uroporphyrinogen III + Acceptor <=> Uroporphyrin III + 6 H+ + Reduced acceptor

Compounds
  Acceptor (C00028)
  Reduced acceptor (C00030)
  H+ (C00080, H)
  Uroporphyrinogen III (C01051, C40H44N4O16)
  Uroporphyrin III (C02469, C40H38N4O16)

Substrate-product pairs
  Uroporphyrinogen III / Uroporphyrin III (RC00885)

Pathways
  Porphyrin metabolism (map00860)

Comment
  oxygen act as acceptor
  non-enzymatic
